Compound: 16alpha-Fluoroandrost-4-ene-3,17-dione
KEGG compound C15169

Properties:
- Formula: C19H25FO2
- Exact mass: 304.1839
- Mol weight: 304.40

Cross-references:
- PubChem: 17396166
- ChEBI: 79687
- NIKKAJI: J2.793.227D
